Ortholog: large subunit ribosomal protein L35e
KEGG ortholog K02918
Symbol: RP-L35e, RPL35

[Pathways]
  Ribosome (map03010)
  Coronavirus disease - COVID-19 (map05171)

[Diseases]
  Diamond-Blackfan anemia (H00237)

[Functional classification]
  KEGG Orthology (KO) > Brite Hierarchies > Protein families: genetic information processing > Ribosome
  Ribosome > Ribosomal proteins > Eukaryotes > Large subunit
  Ribosomal proteins [br01610.html] > Ribosomal proteins in prokaryotes and eukaryotes

[Genes in model organisms]
  Homo sapiens (human): RPL35
  Mus musculus (house mouse): Rpl35
  Drosophila melanogaster (fruit fly): RpL35
  Caenorhabditis elegans (nematode): rpl-35
  Saccharomyces cerevisiae (budding yeast): RPL35B, RPL35A
  Arabidopsis thaliana (thale cress): AT2G39390, AT3G09500, AT3G55170, AT5G02610
  Rattus norvegicus (rat): 120093238, 134478854, Rpl35, Rpl35l4, Rpl35l2, Rpl35l1
  Danio rerio (zebrafish): rpl35
  Schizosaccharomyces pombe (fission yeast): rpl35
  Oryza sativa japonica (Japanese rice): 4329423, 4335607

[Cross-references]
  COG: COG0255
  GO: 0022625

[References]
  Odintsova TI et al. Characterization and analysis of posttranslational modifications of the human large cytoplasmic ribosomal subunit proteins by mass spectrometry and Edman sequencing. J Protein Chem 22:249-58 (2003) doi:10.1023/a:1025068419698
  Golling G et al. Insertional mutagenesis in zebrafish rapidly identifies genes essential for early vertebrate development. Nat Genet 31:135-40 (2002) doi:10.1038/ng896
